SBML model, repository ICB-DCM/solverstudy: dupont2

Compartments: cytosol (size 1) GO:0005829; store (size 1) GO:0005783

Species
- Phosphorylated protein: symbol W_star; in cytosol; initial 0
- Total Protein: symbol Wt; in cytosol; initial 1
- Y [store]: initial 1.6; CHEBI:29108; KEGG C00076
- Z [cytosol]: initial 0.15; CHEBI:29108; KEGG C00076

Reactions
1. Protein Phosphorylation: (nothing) => Phosphorylated protein
   modifier: Total Protein
   rate = cytosol * vp / Wt * (vk / vp * (1 - W_star) / (K1 + 1 - W_star) - W_star / (K2 + W_star))
   GO:0042327
2. Calcium influx: (nothing) => Z [cytosol]
   rate = cytosol * v0
   GO:0006816
3. InsP3 dependent Ca influx: (nothing) => Z [cytosol]
   rate = cytosol * v1_beta
   GO:0005220
4. ATP driven pumping of Ca into store: Z [cytosol] => Y [store]
   rate = cytosol * Vm2 * Z^n / (Kp^n + Z^n)
   GO:0032470
5. ATP driven pumping into cytosol: Y [store] => Z [cytosol]
   rate = store * Vm3 * Y^m * Z^p / ((Kr^m + Y^m) * (K_A^p + Z^p))
   GO:0048763, GO:0007204
6. Ca efflux: Z [cytosol] => (nothing)
   rate = cytosol * k * Z
   GO:0006816
7. Calcium leak: Y [store] => Z [cytosol]
   rate = store * kf * Y
   GO:0006816

Rules and equations
- vk = vMK * Z^q / (Ka^q + Z^q)

Parameters
K1 = 0.01; K2 = 0.01; K_A = 0.9; Ka = 2.5; Kp = 1; Kr = 2; Vm2 = 65; Vm3 = 500; k = 10; kf = 1; m = 2; n = 2
p = 4; q = 1; v0 = 1; v1_beta = 2.7; vMK = 20; vp = 2.5